Relations of Homo sapiens HCN2 in HumanCyc, through Pathway Commons
Pathway Commons derived these pairs by rule from the database's reactions. Any PMIDs belong to those reactions, and may not test the pair.

HCN2 catalyses a step that follows the step catalysed by ATP1A1 [PMID 2430951, 2477373, 2559024, 2838329, 8798450, 8918259 and 64 more]; ATP1A2 [PMID 2430951, 2477373, 2559024, 2838329, 8798450, 8918259 and 64 more]; ATP1A3 [PMID 2430951, 2477373, 2559024, 2838329, 8798450, 8918259 and 64 more]; ATP1A4 [PMID 2430951, 2477373, 2559024, 2838329, 8798450, 8918259 and 64 more]; ATP1B1 [PMID 2430951, 2477373, 2559024, 2838329, 8798450, 8918259 and 64 more]; ATP1B2 [PMID 2430951, 2477373, 2559024, 2838329, 8798450, 8918259 and 64 more]; ATP1B3 [PMID 2430951, 2477373, 2559024, 2838329, 8798450, 8918259 and 64 more]; FXYD2 [PMID 2430951, 2477373, 2559024, 2838329, 8798450, 8918259 and 64 more]; NKAIN1; NKAIN2; NKAIN3; NKAIN4; SLC24A2; SLC24A3; SLC24A4; SLC24A5 [PMID 9023774, 9230439, 9452476, 9831708, 10025409, 10219239 and 52 more]; SLC8A1; SLC8A2.
HCN2 catalyses a step that precedes the step catalysed by ATP1A1 [PMID 2430951, 2477373, 2559024, 2838329, 8798450, 8918259 and 64 more]; ATP1A2 [PMID 2430951, 2477373, 2559024, 2838329, 8798450, 8918259 and 64 more]; ATP1A3 [PMID 2430951, 2477373, 2559024, 2838329, 8798450, 8918259 and 64 more]; ATP1A4 [PMID 2430951, 2477373, 2559024, 2838329, 8798450, 8918259 and 64 more]; ATP1B1 [PMID 2430951, 2477373, 2559024, 2838329, 8798450, 8918259 and 64 more]; ATP1B2 [PMID 2430951, 2477373, 2559024, 2838329, 8798450, 8918259 and 64 more]; ATP1B3 [PMID 2430951, 2477373, 2559024, 2838329, 8798450, 8918259 and 64 more]; FXYD2 [PMID 2430951, 2477373, 2559024, 2838329, 8798450, 8918259 and 64 more]; NKAIN1; NKAIN2; NKAIN3; NKAIN4; SLC24A2; SLC24A3; SLC24A4; SLC24A5; SLC8A1; SLC8A2.
HCN2 controls transport of the chemical potassium(1+) [PMID 9023774, 9230439, 9452476, 9831708, 10025409, 10219239 and 51 more]; sodium(1+).